beta-D-Qui4NAc-(1->2)-[alpha-L-Rha-(1->3)]-alpha-D-Man-(1->4)-beta-D-Gal-(1->3)-alpha-D-GlcNAc-PP-Und (cpd47292) in ModelSEED biochemistry

formula C89H146N2O30P2, charge -2, mass 1786.075; SMILES CC(=O)N[C@H]1[C@@H](OP(=O)([O-])OP(=O)([O-])OC/C=C(/C)CC/C=C(/C)CC/C=C(/C)CC/C=C(/C)CC/C=C(/C)CC/C=C(/C)CC/C=C(/C)CC/C=C(/C)CC/C=C(\C)CC/C=C(\C)CCC=C(C)C)O[C@H](CO)[C@@H](O)[C@@H]1O[C@@H]1O[C@H](CO)[C@H](O[C@H]2O[C@H](CO)[C@@H](O)[C@H](O[C@@H]3O[C@@H](C)[C@H](O)[C@@H](O)[C@H]3O)[C@@H]2O[C@@H]2O[C@H](C)[C@@H](NC(C)=O)[C@H](O)[C@H]2O)[C@H](O)[C@H]1O; InChIKey IZHMWGPDHILWJM-QZIYFZJOSA-L

Synonyms: N-acetyl-beta-D-viosaminyl-(1->2)-[alpha-L-rhamnopyranosyl-(1->3)]-alpha-D-mannopyranosyl-(1->4)-beta-D-galactopyranosyl-(1->3)-N-acetyl-alpha-D-glucosaminyl-diphospho-ditrans,octacis-undecaprenol

MetaCyc CPD-24081

Formed in:
- H+ [outside] + beta-D-Qui4NAc-(1->2)-[alpha-L-Rha-(1->3)]-alpha-D-Man-(1->4)-beta-D-Gal-(1->3)-alpha-D-GlcNAc-PP-Und [inside] <=> H+ [inside] + beta-D-Qui4NAc-(1->2)-[alpha-L-Rha-(1->3)]-alpha-D-Man-(1->4)-beta-D-Gal-(1->3)-alpha-D-GlcNAc-PP-Und [outside] (rxn59291)
- dTDP-rhamnose + beta-D-Qui4NAc-(1->2)-alpha-D-Man-(1->4)-beta-D-Gal-(1->3)-alpha-D-GlcNAc-PP-Und <=> H+ + dTDP + beta-D-Qui4NAc-(1->2)-[alpha-L-Rha-(1->3)]-alpha-D-Man-(1->4)-beta-D-Gal-(1->3)-alpha-D-GlcNAc-PP-Und (rxn59560)
Consumed in:
- 2 beta-D-Qui4NAc-(1->2)-[alpha-L-Rha-(1->3)]-alpha-D-Man-(1->4)-beta-D-Gal-(1->3)-alpha-D-GlcNAc-PP-Und <=> H+ + Bactoprenyl diphosphate + Escherichia coli serotype O:7 O antigen (rxn60330)